A glycan

[Properties]
  Mass: 1581.4
  Composition: (Gal)2 (GalNAc)1 (Glc)1 (Neu5Ac)3

Name of this glycan: (Gal)2 (GalNAc)1 (Glc)1 (Neu5Ac)3
KEGG glycan G04284
